Nitric Oxide (part 1 of 3)
Homo sapiens, Comparative Toxicogenomics Database, MeSH D009569

Nitric Oxide results in increased expression of mRNA:
- KDM1A, KDM3A, KDM3B, KDM4A, KDM4B, KDM4C, KDM4D, KDM7A, PHF8, PRDM2, SETDB2, SUV39H2 (PMID 23546878)
- BBC3, FAS, PMAIP1, PPM1D, TP53I3 (PMID 15126337)
- DUSP1 (PMID 9699677)
- NDRG1 (PMID 21976667)
- NOS2 (PMID 18796497)

Nitric Oxide results in increased expression of protein:
- ANXA5 (PMID 16024610)
- B2M (PMID 15764486)
- CAV1 (PMID 19706615)
- CXCL8 (PMID 10619828)
- EDN1 (PMID 20929026)
- FAS (PMID 15126337)
- HMOX1 (PMID 9699677)
- ITGB3 (PMID 21332719)
- KDM3A (PMID 23546878)
- NDRG1 (PMID 21976667)
- NOS2 (PMID 18796497)
- TP53 (PMID 15979383)

Nitric Oxide results in decreased expression of protein:
- BCL2, BCL2L1 (PMID 15126337)
- CD86, IL12B (PMID 13678430)
- EDN1 (PMID 15838368)
- EHMT2 (PMID 23546878)
- SCGB1A1 (PMID 15764486)
- TIMP2 (PMID 18796497)

Nitric Oxide results in decreased expression of mRNA:
- BIRC3, BIRC5, XIAP (PMID 15126337)
- CDH1 (PMID 20179380)
- TIMP2 (PMID 18796497)

Nitric Oxide results in decreased secretion of protein:
- CCL5, CXCL10, IL10, IL5 (PMID 13678430)
- CYCS (PMID 10222263)

Nitric Oxide results in increased activity of protein:
- CASP10, CASP3, CASP8, CASP9 (PMID 15126337)

Nitric Oxide affects the localization of protein:
- AIFM1, DIABLO (PMID 15126337)
- CYCS (PMID 16024610)

Nitric Oxide results in decreased activity of protein:
- CASP3 (PMID 9388267)
- CSF1 (PMID 8193360)
- GLB1 (PMID 17075048)

Nitric Oxide results in increased cleavage of protein:
- BID, PARP1 (PMID 15126337)

Nitric Oxide results in decreased cleavage of protein:
- CASP3, CASP7 (PMID 10222263)

Nitric Oxide results in increased mutagenesis of gene:
- HPRT1, TK1 (PMID 22303861)

Nitric Oxide results in increased secretion of protein:
- IFNG, TNF (PMID 13678430)

Nitric Oxide deficiency results in decreased susceptibility to protein mutant form:
- SOD1 (PMID 19845829)

Nitric Oxide results in increased glutathionylation of protein:
- TP53 (PMID 17555331)

Nitric Oxide results in increased phosphorylation of protein:
- TP53 (PMID 15177039)

Interactions in context:
- ABCC2 gene SNP affects the susceptibility to [Air Pollutants results in increased abundance of Nitric Oxide] (PMID 29681089)
- AGT protein modified form results in decreased secretion of Nitric Oxide (PMID 17666345)
- AGT protein modified form results in increased chemical synthesis of Nitric Oxide (PMID 29084084)
- candesartan inhibits the reaction [AGT protein results in increased chemical synthesis of Nitric Oxide] (PMID 18551021)
- Hydrogen Sulfide promotes the reaction [AGT protein modified form results in increased chemical synthesis of Nitric Oxide] (PMID 29084084)
- Losartan inhibits the reaction [AGT protein modified form results in decreased secretion of Nitric Oxide] (PMID 17666345)
- Troglitazone inhibits the reaction [AGT protein modified form results in decreased secretion of Nitric Oxide] (PMID 17666345)
- [S-Nitrosoglutathione results in increased abundance of Nitric Oxide] which results in increased expression of BAX protein (PMID 10828028)
- 1,3-dihydroxy-4,4,5,5-tetramethyl-2-(4-carboxyphenyl)tetrahydroimidazole inhibits the reaction [Nitric Oxide results in increased nitrosation of and results in decreased degradation of BCL2 protein] (PMID 16980304)
- Nitric Oxide results in increased nitrosation of and results in decreased degradation of BCL2 protein (PMID 16980304)
- pimagedine inhibits the reaction [Nitric Oxide results in increased nitrosation of and results in decreased degradation of BCL2 protein] (PMID 16980304)
- [S-Nitrosoglutathione results in increased abundance of Nitric Oxide] which results in decreased expression of BCL2 protein (PMID 10828028)
- 2-(4-morpholinyl)-8-phenyl-4H-1-benzopyran-4-one inhibits the reaction [BDNF protein results in increased chemical synthesis of Nitric Oxide] (PMID 17172126)
- BDNF protein results in increased chemical synthesis of Nitric Oxide (PMID 17172126)
- Dithiothreitol inhibits the reaction [Nitric Oxide results in decreased activity of CASP3 protein] (PMID 9388267)
- Dithiothreitol inhibits the reaction [[NOS2 protein results in increased abundance of Nitric Oxide] inhibits the reaction [Lipopolysaccharides results in increased activity of CASP3 protein]] (PMID 9755104)
- Dithiothreitol inhibits the reaction [[NOS2 protein results in increased abundance of Nitric Oxide] which results in decreased activity of CASP3 protein] (PMID 9706149)
- Dithiothreitol inhibits the reaction [[NOS2 protein results in increased abundance of Nitric Oxide] which results in increased metabolism of CASP3 protein] (PMID 9706149)
- Nitric Oxide inhibits the reaction [Glycochenodeoxycholic Acid results in increased activity of CASP3 protein] (PMID 20020783)
- [NOS2 protein results in increased abundance of Nitric Oxide] inhibits the reaction [Lipopolysaccharides results in increased activity of CASP3 protein] (PMID 9755104)
- [NOS2 protein results in increased abundance of Nitric Oxide] which results in decreased activity of CASP3 protein (PMID 9706149)
- [NOS2 protein results in increased abundance of Nitric Oxide] which results in increased metabolism of CASP3 protein (PMID 9706149)
- [S-Nitrosoglutathione results in increased abundance of Nitric Oxide] which results in decreased activity of CASP3 protein (PMID 10828028)
- [S-Nitrosoglutathione results in increased abundance of Nitric Oxide] which results in increased metabolism of CASP3 protein (PMID 10828028)
- [S-Nitroso-N-Acetylpenicillamine results in increased abundance of Nitric Oxide] inhibits the reaction [N-caproylsphingosine promotes the reaction [CASP3 protein results in increased cleavage of PARP1 protein]] (PMID 10811113)
- [S-Nitroso-N-Acetylpenicillamine results in increased abundance of Nitric Oxide] inhibits the reaction [N-caproylsphingosine results in increased activity of CASP3 protein] (PMID 10811113)
- Nitric Oxide results in decreased ubiquitination of and results in decreased degradation of CAV1 protein (PMID 19706615)
- Nitric Oxide results in increased metabolism of and results in increased stability of CAV1 protein (PMID 19706615)
- [Resveratrol promotes the reaction [ESR1 protein binds to CAV1 protein binds to SRC protein]] which results in increased abundance of Nitric Oxide (PMID 18296501)
- 1,3-dihydroxy-4,4,5,5-tetramethyl-2-(4-carboxyphenyl)tetrahydroimidazole inhibits the reaction [CD28 protein results in increased abundance of Nitric Oxide] (PMID 14607919)
- 2-aminoethoxydiphenylborane inhibits the reaction [CD28 protein results in increased abundance of Nitric Oxide] (PMID 14607919)
- 5-diisopropoxyphosphoryl-5-methyl-1-pyrroline-N-oxide inhibits the reaction [CD28 protein results in increased abundance of Nitric Oxide] (PMID 14607919)
- CD28 protein results in increased abundance of Nitric Oxide (PMID 14607919)
- manganese(III)-tetrakis(4-benzoic acid)porphyrin inhibits the reaction [CD28 protein results in increased abundance of Nitric Oxide] (PMID 14607919)
- CPD affects the chemical synthesis of Nitric Oxide (PMID 21688280)
- [PRL results in increased expression of CPD mRNA] which results in increased chemical synthesis of Nitric Oxide (PMID 21688280)
- [Testosterone results in increased expression of CPD mRNA] which results in increased chemical synthesis of Nitric Oxide (PMID 21688280)
- CPS1 gene SNP affects the abundance of Nitric Oxide metabolite (PMID 14718356)
- Benzene promotes the reaction [[Lipopolysaccharides co-treated with CSF1 protein] results in increased chemical synthesis of Nitric Oxide] (PMID 8193360)
- Benzene promotes the reaction [[[Lipopolysaccharides co-treated with IFNG protein] co-treated with CSF1 protein] results in increased chemical synthesis of Nitric Oxide] (PMID 8193360)
- [CSF1 protein co-treated with CSF2 protein] promotes the reaction [Lipopolysaccharides results in increased chemical synthesis of Nitric Oxide] (PMID 8193360)
- CSF1 protein promotes the reaction [IFNG protein results in increased chemical synthesis of Nitric Oxide] (PMID 8193360)
- CSF1 protein promotes the reaction [Lipopolysaccharides results in increased chemical synthesis of Nitric Oxide] (PMID 8193360)
- Enzyme Inhibitors inhibits the reaction [CSF1 protein promotes the reaction [Lipopolysaccharides results in increased chemical synthesis of Nitric Oxide]] (PMID 8193360)
- Enzyme Inhibitors inhibits the reaction [Nitric Oxide results in decreased activity of CSF1 protein] (PMID 8193360)
- [Lipopolysaccharides co-treated with CSF1 protein] results in increased chemical synthesis of Nitric Oxide (PMID 8193360)
- Benzene promotes the reaction [[CSF1R protein co-treated with Lipopolysaccharides] results in increased abundance of Nitric Oxide] (PMID 7884313)
- [CSF1R protein co-treated with Lipopolysaccharides] results in increased abundance of Nitric Oxide (PMID 7884313)
- hydroquinone promotes the reaction [[CSF1R protein co-treated with Lipopolysaccharides] results in increased abundance of Nitric Oxide] (PMID 7884313)
- hydroxyhydroquinone promotes the reaction [[CSF1R protein co-treated with Lipopolysaccharides] results in increased abundance of Nitric Oxide] (PMID 7884313)
- quinone promotes the reaction [[CSF1R protein co-treated with Lipopolysaccharides] results in increased abundance of Nitric Oxide] (PMID 7884313)
- [CYP2E1 protein results in increased metabolism of Ethanol] which results in increased abundance of Nitric Oxide (PMID 18845238)
- DDAH2 promotes the reaction [tetramethylpyrazine inhibits the reaction [Iron-Dextran Complex results in decreased abundance of Nitric Oxide]] (PMID 32135237)
- EDN1 protein results in increased chemical synthesis of Nitric Oxide (PMID 11187978)
- arsenite inhibits the reaction [F2 protein results in increased abundance of Nitric Oxide] (PMID 22244921)
- F2 protein promotes the reaction [Heparin results in increased abundance of Nitric Oxide] (PMID 8408661)
- F2 protein results in increased abundance of Nitric Oxide (PMID 22244921)
- [linsidomine results in increased abundance of Nitric Oxide] inhibits the reaction [Etoposide results in increased activity of FASLG promoter] (PMID 10811113)
- [linsidomine results in increased abundance of Nitric Oxide] inhibits the reaction [N-caproylsphingosine results in increased activity of FASLG promoter] (PMID 10811113)
- Nitric Oxide inhibits the reaction [Etoposide results in increased activity of FASLG promoter] (PMID 10811113)
- [S-Nitrosoglutathione results in increased abundance of Nitric Oxide] inhibits the reaction [Etoposide results in increased activity of FASLG promoter] (PMID 10811113)
- [S-Nitrosoglutathione results in increased abundance of Nitric Oxide] inhibits the reaction [N-caproylsphingosine results in increased activity of FASLG promoter] (PMID 10811113)
- [S-Nitroso-N-Acetylpenicillamine results in increased abundance of Nitric Oxide] inhibits the reaction [Etoposide results in increased activity of FASLG promoter] (PMID 10811113)
- [S-Nitroso-N-Acetylpenicillamine results in increased abundance of Nitric Oxide] inhibits the reaction [N-caproylsphingosine results in increased activity of FASLG promoter] (PMID 10811113)
- [spermine nitric oxide complex results in increased abundance of Nitric Oxide] inhibits the reaction [Etoposide results in increased activity of FASLG promoter] (PMID 10811113)
- [spermine nitric oxide complex results in increased abundance of Nitric Oxide] inhibits the reaction [N-caproylsphingosine results in increased activity of FASLG promoter] (PMID 10811113)
- GCLM gene SNP affects the abundance of and affects the activity of and affects the susceptibility to Nitric Oxide (PMID 12975258)
- 1H-(1,2,4)oxadiazolo(4,3-a)quinoxalin-1-one affects the folding of [Nitric Oxide binds to [GUCY1A1 protein binds to GUCY1B1 protein]] (PMID 11744065)
- 3-(5'-hydroxymethyl-2'-furyl)-1-benzylindazole affects the folding of [Nitric Oxide binds to [GUCY1A1 protein binds to GUCY1B1 protein]] (PMID 11744065)
- GUCY1A1 gene mutant form results in increased susceptibility to Nitric Oxide (PMID 25373139)
- Nitric Oxide results in decreased stability of and results in decreased expression of HIF1A protein (PMID 16310922)
- U 0126 inhibits the reaction [Nitric Oxide results in decreased degradation of and results in increased activity of HIF1A protein] (PMID 18424783)
- HLA-DRB1 protein results in increased abundance of Nitric Oxide (PMID 17075829)
- HMOX1 protein promotes the reaction [[Raloxifene Hydrochloride results in decreased expression of NOS2 protein] which results in decreased chemical synthesis of Nitric Oxide] (PMID 20888885)
- HMOX1 protein results in decreased susceptibility to Nitric Oxide (PMID 18178725)
- Nitric Oxide results in increased stability of and results in increased expression of HMOX1 mRNA (PMID 9699677)
- [NOS3 protein polymorphism results in decreased chemical synthesis of Nitric Oxide] which results in decreased expression of HSPA5 mRNA (PMID 19320461)
- [NOS3 protein polymorphism results in decreased chemical synthesis of Nitric Oxide] which results in decreased expression of HSPA5 protein (PMID 19320461)
- Nitric Oxide deficiency inhibits the reaction [nitroaspirin inhibits the reaction [[lipopolysaccharide, Escherichia coli O111 B4 co-treated with IL1B protein] results in increased expression of ICAM1 protein]] (PMID 14762100)
- Nitric Oxide binds to and affects the folding of and results in increased degradation of and results in decreased activity of IDO1 protein (PMID 16834326)
- Ciprofloxacin inhibits the reaction [[IL1A protein co-treated with TNF protein co-treated with IFNG protein] results in increased abundance of Nitric Oxide] (PMID 16968468)
- Clofibrate inhibits the reaction [[IL1B protein co-treated with IFNG protein] results in increased abundance of Nitric Oxide] (PMID 12244038)
- deoxynivalenol inhibits the reaction [[IFNG protein co-treated with TNF protein co-treated with IL1B protein] results in increased abundance of Nitric Oxide] (PMID 25766886)
- Ditiocarb inhibits the reaction [[Lipopolysaccharides co-treated with IFNG protein] results in increased secretion of Nitric Oxide] (PMID 28242320)
- Gemfibrozil inhibits the reaction [[IL1B protein co-treated with IFNG protein] results in increased abundance of Nitric Oxide] (PMID 12244038)
- [IFNG protein co-treated with TNF protein co-treated with IL1B protein] results in increased abundance of Nitric Oxide (PMID 25766886)
- [IL1A protein co-treated with TNF protein co-treated with IFNG protein] results in increased abundance of Nitric Oxide (PMID 16968468)
- [IL1B protein co-treated with IFNG protein] results in increased abundance of Nitric Oxide (PMID 12244038)
- [IL5 protein co-treated with TNF protein co-treated with IFNG protein] results in increased abundance of Nitric Oxide (PMID 18206661)
- [Lipopolysaccharides co-treated with IFNG protein] results in increased abundance of Nitric Oxide (PMID 22698256)
- [Lipopolysaccharides co-treated with IFNG protein] results in increased secretion of Nitric Oxide (PMID 28242320)
- morin inhibits the reaction [[Lipopolysaccharides co-treated with IFNG protein] results in increased abundance of Nitric Oxide] (PMID 22698256)
- [NOS2 protein results in increased abundance of Nitric Oxide] affects the susceptibility to [IL1B protein co-treated with TNF protein co-treated with IFNG protein] (PMID 10909967)
- pimagedine inhibits the reaction [[Lipopolysaccharides co-treated with IFNG protein] results in increased secretion of Nitric Oxide] (PMID 28242320)
- pterostilbene inhibits the reaction [[Lipopolysaccharides co-treated with IFNG protein] results in increased abundance of Nitric Oxide] (PMID 22698256)
- Quercetin inhibits the reaction [[Lipopolysaccharides co-treated with IFNG protein] results in increased abundance of Nitric Oxide] (PMID 22698256)
- Resveratrol inhibits the reaction [[Lipopolysaccharides co-treated with IFNG protein] results in increased abundance of Nitric Oxide] (PMID 22698256)
- Wortmannin inhibits the reaction [Ciprofloxacin inhibits the reaction [[IL1A protein co-treated with TNF protein co-treated with IFNG protein] results in increased abundance of Nitric Oxide]] (PMID 16968468)
- 15-deoxy-delta(12,14)-prostaglandin J2 inhibits the reaction [IL1B protein results in increased abundance of Nitric Oxide] (PMID 11457450)
- Asbestos, Crocidolite promotes the reaction [IL1B protein results in increased abundance of Nitric Oxide] (PMID 9698594)
- Asbestos, Serpentine promotes the reaction [IL1B protein results in increased abundance of Nitric Oxide] (PMID 9698594)
- bisphenol A inhibits the reaction [IL1B protein results in increased abundance of Nitric Oxide] (PMID 20600708)
- cordycepin inhibits the reaction [IL1B protein results in increased abundance of Nitric Oxide] (PMID 24346509)
- Cytochalasin B inhibits the reaction [Asbestos, Crocidolite promotes the reaction [IL1B protein results in increased abundance of Nitric Oxide]] (PMID 9698594)
- Cytochalasin B inhibits the reaction [Asbestos, Serpentine promotes the reaction [IL1B protein results in increased abundance of Nitric Oxide]] (PMID 9698594)
- Dactinomycin inhibits the reaction [IL1B results in increased abundance of Nitric Oxide] (PMID 16492401)
- Estradiol inhibits the reaction [IL1B protein results in increased abundance of Nitric Oxide] (PMID 20600708)
- Glucosamine analog affects the reaction [IL1B protein results in increased abundance of Nitric Oxide] (PMID 15144122)
- Glucosamine inhibits the reaction [IL1B results in increased abundance of Nitric Oxide] (PMID 18026701)
- Gold Sodium Thiomalate inhibits the reaction [[IL1B protein results in increased expression of NOS2 protein] which results in increased chemical synthesis of Nitric Oxide] (PMID 16393772)
- Hydroxychloroquine inhibits the reaction [[IL1B protein results in increased expression of NOS2 protein] which results in increased chemical synthesis of Nitric Oxide] (PMID 16393772)
- [IL1B protein co-treated with Fatty Acids, Nonesterified] results in increased chemical synthesis of Nitric Oxide (PMID 9312173)
- IL1B protein promotes the reaction [NOS2 protein results in increased abundance of Nitric Oxide] (PMID 8982730)
- IL1B protein results in increased abundance of Nitric Oxide (PMID 11457450, 12115740, 15144122)
- IL1B protein results in increased chemical synthesis of Nitric Oxide (PMID 10365824, 14996425, 9312173)
- IL1B results in increased abundance of Nitric Oxide (PMID 16492401, 18026701)
- IL4 protein inhibits the reaction [IL1B protein results in increased abundance of Nitric Oxide] (PMID 12115740)
- Leflunomide inhibits the reaction [[IL1B protein results in increased expression of NOS2 protein] which results in increased chemical synthesis of Nitric Oxide] (PMID 16393772)
- LEP protein affects the reaction [IL1B protein results in increased chemical synthesis of Nitric Oxide] (PMID 9312173)
- [lipopolysaccharide, Escherichia coli O111 B4 co-treated with IL1B protein] results in increased abundance of Nitric Oxide (PMID 14762100)
- Methotrexate inhibits the reaction [[IL1B protein results in increased expression of NOS2 protein] which results in increased chemical synthesis of Nitric Oxide] (PMID 16393772)
- Nitric Oxide deficiency inhibits the reaction [nitroaspirin inhibits the reaction [[lipopolysaccharide, Escherichia coli O111 B4 co-treated with IL1B protein] results in increased expression of SELE protein]] (PMID 14762100)
- nitroaspirin inhibits the reaction [[lipopolysaccharide, Escherichia coli O111 B4 co-treated with IL1B protein] results in increased abundance of Nitric Oxide] (PMID 14762100)
- pimagedine inhibits the reaction [Asbestos, Crocidolite promotes the reaction [IL1B protein results in increased abundance of Nitric Oxide]] (PMID 9698594)
- pimagedine inhibits the reaction [Asbestos, Serpentine promotes the reaction [IL1B protein results in increased abundance of Nitric Oxide]] (PMID 9698594)
- sauchinone inhibits the reaction [IL1B protein results in increased abundance of Nitric Oxide] (PMID 29356224)
- sodium arsenite inhibits the reaction [IL1B protein results in increased abundance of Nitric Oxide] (PMID 8903404)
- Triglycerides affects the reaction [IL1B protein results in increased chemical synthesis of Nitric Oxide] (PMID 9312173)
- Troglitazone inhibits the reaction [IL1B protein results in increased abundance of Nitric Oxide] (PMID 11457450)
- Troglitazone inhibits the reaction [IL1B protein results in increased chemical synthesis of Nitric Oxide] (PMID 9312173)
- Glucose inhibits the reaction [INS protein results in increased secretion of Nitric Oxide] (PMID 20960276)
- [INS protein co-treated with Glucose] results in decreased chemical synthesis of Nitric Oxide (PMID 28951307)
- INS protein results in decreased secretion of Nitric Oxide (PMID 26364587)
- INS protein results in increased chemical synthesis of Nitric Oxide (PMID 23504962)
- INS protein results in increased secretion of Nitric Oxide (PMID 20960276)
- Kynurenic Acid inhibits the reaction [[INS protein co-treated with Glucose] results in decreased chemical synthesis of Nitric Oxide] (PMID 28951307)
- Orotic Acid inhibits the reaction [INS protein results in increased abundance of Nitric Oxide] (PMID 25601987)
- [Orotic Acid inhibits the reaction [INS protein results in increased phosphorylation of NOS3 protein]] which results in decreased abundance of Nitric Oxide (PMID 25601987)
- Palmitates inhibits the reaction [INS protein results in increased chemical synthesis of Nitric Oxide] (PMID 23504962)
- PIK3CA protein inhibits the reaction [[Orotic Acid inhibits the reaction [INS protein results in increased phosphorylation of NOS3 protein]] which results in decreased abundance of Nitric Oxide] (PMID 25601987)
- quercetin 3-O-glucuronide inhibits the reaction [Palmitates inhibits the reaction [INS protein results in increased chemical synthesis of Nitric Oxide]] (PMID 23504962)
- Quercetin inhibits the reaction [Palmitates inhibits the reaction [INS protein results in increased chemical synthesis of Nitric Oxide]] (PMID 23504962)
- Resveratrol inhibits the reaction [Glucose inhibits the reaction [INS protein results in increased secretion of Nitric Oxide]] (PMID 20960276)
- SIRT1 protein affects the reaction [INS protein results in increased secretion of Nitric Oxide] (PMID 20960276)
- SIRT1 protein affects the reaction [Resveratrol inhibits the reaction [Glucose inhibits the reaction [INS protein results in increased secretion of Nitric Oxide]]] (PMID 20960276)
- Sodium Salicylate inhibits the reaction [Palmitates inhibits the reaction [INS protein results in increased chemical synthesis of Nitric Oxide]] (PMID 23504962)
- Nitric Oxide promotes the reaction [ITGB2 protein results in increased activity of RAP1A protein] (PMID 16963453)
- Nitric Oxide promotes the reaction [ITGB2 protein results in increased activity of RAP2A protein] (PMID 16963453)
- KNG1 protein results in increased abundance of Nitric Oxide (PMID 10535458)
- Nitric Oxide results in increased expression of and results in increased activity of MMP2 protein (PMID 18796497)
- [1,6-diaminohexane binds to TEMPO] inhibits the reaction [MPO protein results in increased oxidation of Nitric Oxide] (PMID 34085520)
- 4-amino-TEMPO inhibits the reaction [MPO protein results in increased oxidation of Nitric Oxide] (PMID 34085520)
- [Cadaverine binds to TEMPO] inhibits the reaction [MPO protein results in increased oxidation of Nitric Oxide] (PMID 34085520)
- [ethylenediamine binds to TEMPO] inhibits the reaction [MPO protein results in increased oxidation of Nitric Oxide] (PMID 34085520)
- MPO protein results in increased oxidation of Nitric Oxide (PMID 34085520)
- [Putrescine binds to TEMPO] inhibits the reaction [MPO protein results in increased oxidation of Nitric Oxide] (PMID 34085520)
- [Spermine binds to TEMPO] inhibits the reaction [MPO protein results in increased oxidation of Nitric Oxide] (PMID 34085520)
- [trimethylenediamine binds to TEMPO] inhibits the reaction [MPO protein results in increased oxidation of Nitric Oxide] (PMID 34085520)
- Nitric Oxide binds to and results in decreased activity of MT1A protein (PMID 10548558)
- NOS1 protein results in increased chemical synthesis of Nitric Oxide (PMID 25766886)
- [Acetaldehyde results in increased expression of NOS2 protein] which results in increased abundance of Nitric Oxide (PMID 18845238)
- Bee Venoms inhibits the reaction [[Lipopolysaccharides results in increased expression of NOS2 protein] which results in increased chemical synthesis of Nitric Oxide] (PMID 15529353)
- Bee Venoms inhibits the reaction [[Nitroprusside results in increased expression of NOS2 protein] which results in increased chemical synthesis of Nitric Oxide] (PMID 17067557)
- Cyclosporine inhibits the reaction [[Lipopolysaccharides results in increased expression of NOS2 protein] which results in increased chemical synthesis of Nitric Oxide] (PMID 12144947)
- [Ethanol results in increased expression of NOS2 protein] which results in increased abundance of Nitric Oxide (PMID 18845238)
- [Fluvastatin results in increased expression of NOS2] which results in increased abundance of Nitric Oxide (PMID 24964743)
- [[Fluvastatin results in increased expression of NOS2] which results in increased abundance of Nitric Oxide] which results in decreased expression of TFRC (PMID 24964743)
- [Lipopolysaccharides results in increased expression of NOS2 protein] which results in increased abundance of Nitric Oxide (PMID 20004183)
- [Lipopolysaccharides results in increased expression of NOS2 protein] which results in increased chemical synthesis of Nitric Oxide (PMID 12144947, 15529353, 18507870)
- lornoxicam inhibits the reaction [NOS2 protein results in increased chemical synthesis of Nitric Oxide] (PMID 10450786)
- Melitten inhibits the reaction [[Lipopolysaccharides results in increased expression of NOS2 protein] which results in increased chemical synthesis of Nitric Oxide] (PMID 15529353)
- Melitten inhibits the reaction [[Nitroprusside results in increased expression of NOS2 protein] which results in increased chemical synthesis of Nitric Oxide] (PMID 17067557)
